MNXR172677: homomethionine N-monooxygenase

Reaction: CO2 (MNXM13) + 6-Methylthiohexanaldoxime (MNXM819745) + 3 H2O (WATER) = trihomomethionine (MNXM730750) + 2 O2 (MNXM735438)
Not balanced or not checked.
EC numbers: 1.14.14.42 (homomethionine N-monooxygenase)

The same reaction in each source database:
- SABIO-RK 14868: 2 O2 + Trihomomethionine = 3 H2O + CO2 + 6-Methylthiohexanaldoxime
